Text mining of the figure suggests these Homo sapiens genes: NLRC5, HK2, TGFBI

Caption: Schematic representation of NLRC5’s role in renal diseases. As is described in the above content, NLRC5 is widely expressed in renal related tissue and has also been demonstrated to involve in a variety of kidney diseases for and wide. A number of functional studies have reported that Up-regulation or down-regulation of NLRC5 may play a key role in the underlying pathogenesis of renal disease. For instance, knock out of NLRC5 could inhibit the proliferation of renal fibrosis cells and decrease the accumulation of ECM. Besides, RNA interference-mediated Knock down of NLRC5 attenuates renal I/R injury in vitro through the activation of PI3K/Akt signaling pathway.
Paper: Emerging Roles for NLRC5 in Immune Diseases. Jie-quan Wang, et al. Front Pharmacol. 2019;10:1352. PMC6880621, F2
Pathway figure: NLRC5’s role in renal diseases
